IMP biosynthesis via de novo pathway in Clostridium botulinum (strain Hall / ATCC 3502 / NCTC 13319 / Type A)

Class: Purine metabolism

Sub-pathway: 5-amino-1-(5-phospho-D-ribosyl)imidazole-4-carboxamide from 5-amino-1-(5-phospho-D-ribosyl)imidazole-4-carboxylate
Step 1 of 2: Phosphoribosylaminoimidazole-succinocarboxamide synthase, gene purC (CBO2877), UniProt A5I5W3, EC 6.3.2.6
  5-amino-1-(5-phospho-D-ribosyl)imidazole-4-carboxylate + L-aspartate + ATP = (2S)-2-[5-amino-1-(5-phospho-beta-D-ribosyl)imidazole-4-carboxamido]succinate + ADP + phosphate + 2 H(+) [RHEA:22628]
  Evidence for the pathway: by sequence model

Sub-pathway: 5-formamido-1-(5-phospho-D-ribosyl)imidazole-4-carboxamide from 5-amino-1-(5-phospho-D-ribosyl)imidazole-4-carboxamide (10-formyl THF route)
Step 1 of 1: Bifunctional purine biosynthesis protein PurH, gene purH (CBO2873), UniProt A5I5V9, EC 2.1.2.3, 3.5.4.10
  (6R)-10-formyltetrahydrofolate + 5-amino-1-(5-phospho-beta-D-ribosyl)imidazole-4-carboxamide = 5-formamido-1-(5-phospho-D-ribosyl)imidazole-4-carboxamide + (6S)-5,6,7,8-tetrahydrofolate [RHEA:22192]
  IMP + H2O = 5-formamido-1-(5-phospho-D-ribosyl)imidazole-4-carboxamide [RHEA:18445]
  Evidence for the pathway: by sequence model

Sub-pathway: IMP from 5-formamido-1-(5-phospho-D-ribosyl)imidazole-4-carboxamide
Step 1 of 1: Bifunctional purine biosynthesis protein PurH, gene purH (CBO2873), UniProt A5I5V9, EC 2.1.2.3, 3.5.4.10
  (6R)-10-formyltetrahydrofolate + 5-amino-1-(5-phospho-beta-D-ribosyl)imidazole-4-carboxamide = 5-formamido-1-(5-phospho-D-ribosyl)imidazole-4-carboxamide + (6S)-5,6,7,8-tetrahydrofolate [RHEA:22192]
  IMP + H2O = 5-formamido-1-(5-phospho-D-ribosyl)imidazole-4-carboxamide [RHEA:18445]
  Evidence for the pathway: by sequence model
